# EIF4G1
Organism: Homo sapiens
Identifier: Q04637
Protein name: Eukaryotic translation initiation factor 4 gamma 1

Regulation collected from pathway and interaction resources:
1. PABPC1 (Polyadenylate-binding protein 1) activates EIF4G1 [Cui2007, DIP, HINT, HPRD, IntAct, Lit-BM-17, SPIKE, Wang; PMID 16772376, 12086624, 19716330, 23041282, 9857202, 17145710]
2. MKNK1 (MAP kinase-interacting serine/threonine-protein kinase 1) activates EIF4G1 [Cui2007, HINT, HPRD, InnateDB, PhosphoPoint, SPIKE, Wang; PMID 32707033, 9878069, 15234964, 17145710]
3. MAP3K8 (Mitogen-activated protein kinase kinase kinase 8) acts on EIF4G1 [HPRD, PhosphoSite, iPTMnet, phosphoELM; PMID 10654941, 21576361, 24248602]
4. PAK2 (Serine/threonine-protein kinase PAK 2) inhibits EIF4G1 [HPRD, PhosphoPoint, PhosphoSite, SPIKE, Wang, iPTMnet; PMID 16281055, 17145710, 17353931]
5. CASP3 (Caspase-3) inhibits (majority of sources) or activates EIF4G1 [SPIKE, Wang; PMID 10611228, 9819442]
6. MAPK3 (Mitogen-activated protein kinase 3) acts on EIF4G1 [PhosphoSite, iPTMnet; PMID 23263986, 30012863]
7. PRKCA (Protein kinase C alpha type) activates EIF4G1 [PhosphoSite, REACH, SIGNOR, Sparser, iPTMnet; PMID 29438499, 21576361]
8. CDK1 (Cyclin-dependent kinase 1) acts on EIF4G1 [PhosphoSite, REACH, RLIMS-P, iPTMnet; PMID 24248602]
9. EIF3A+EIF3B+EIF3C+EIF3D+EIF3E+EIF3F+EIF3G+EIF3H+EIF3I+EIF3J+EIF3K+EIF3L+EIF3M complex activates EIF4G1 [SIGNOR; PMID 17581632]
10. MYC (Myc proto-oncogene protein) activates EIF4G1 [SPIKE, Wang; PMID 18593934]
11. PDCD4 (Programmed cell death protein 4) inhibits EIF4G1 [HPRD, SPIKE, Wang; PMID 12054647]
12. PRKCB (Protein kinase C beta type) acts on EIF4G1 [PhosphoSite; PMID 30012864]
13. Signalling regulators without a cited paper, each activates EIF4G1: CASP1, CASP10, CASP2, CASP4, CASP5, CASP6, CASP7, CASP8, CASP9, EIF4B, EIF4H, MAX, PAN2, PAN3, PPP2R5D [Wang]; EBP [Cui2007, Wang]; GRK7, MKNK2 [KEGG]
14. Signalling regulators without a cited paper, each acts on EIF4G1: CDK2 [HPRD, PhosphoSite, iPTMnet, phosphoELM]; CSNK2A1 [PhosphoSite, iPTMnet]; MAPK1 [iPTMnet]
15. Signalling regulators without a cited paper, each inhibits EIF4G1: EIF4EBP1 [KEGG]
16. AR (Androgen receptor) regulates transcription of EIF4G1 [HTRIdb; PMID 20610535]
17. 2287236 inhibits EIF4G1 [SIGNOR; PMID 21507972]
18. Phosphorylation at Thr647 by CDK2 [PhosphoSite]
19. Phosphorylation at Thr654 by CDK2 [HPRD, PhosphoSite, phosphoELM]
20. Phosphorylation at Ser895 by PAK2 [PhosphoSite]
21. Phosphorylation at Ser902 by PAK2 [PhosphoSite]
22. Phosphorylation at Ser1093 by PRKCB [PhosphoSite]
23. Phosphorylation at Ser1147 by MAP3K8 [PhosphoSite]
24. Phosphorylation at Ser1154 by MAP3K8 [HPRD, PhosphoSite, phosphoELM]
25. Phosphorylation at Ser1185 by PRKCA [PhosphoSite, REACH, SIGNOR, Sparser; PMID 29438499, 21576361]
26. Phosphorylation at Ser1231 by CDK1 [PhosphoSite, REACH, RLIMS-P; PMID 24248602]
27. Phosphorylation at Ser1232 by MAPK3 [PhosphoSite]; MAPK1 [PhosphoSite]
28. Phosphorylation at Ser1239 by CSNK2A1 [PhosphoSite]
29. Binding partners, no direction known: ANXA5 [HPRD, SPIKE; PMID 16169070]; EIF3A [Cui2007, HPRD, Wang; PMID 16541103]; EIF3B [HINT, HPRD; PMID 23023399, 35271311, 16541103]; EIF4A1 [Cui2007, DIP, HINT, HPRD, IntAct, Lit-BM-17, SPIKE, Wang; PMID 18606994, 23478064, 11408474, 16932749, 17353931, 19203580, 23023399, 32883864, 33961781, 37640715, 38287194, 9418880, 9372926, 16541103, 16648488, 17053147, 22586265, 24768540, 17145710]; EIF4A2 [HINT, HPRD, IntAct, SPIKE, Wang; PMID 11408474, 17353931, 17145710]; EIF4G1 [DIP, HINT, Lit-BM-17; PMID 16698552, 16698542]; FXR2 [HINT, HuRI; PMID 23974796]; G3BP1 [HINT, SPIKE; PMID 18005740, 19615732]; HSPB1 [HPRD, SPIKE; PMID 10859165]; NCBP1 [BioGRID, HPRD, Lit-BM-17; PMID 11340157, 15361857, 25049393]; NCBP2 [HPRD, SPIKE; PMID 15361857, 17145710]; TRAF2 [InnateDB, Lit-BM-17; PMID 15743837]; YWHAZ [HINT, SPIKE; PMID 15161933, 17361185]; ZFYVE9 [HPRD, SPIKE; PMID 15231748]

Intercellular roles and location: intracellular
NetPath pathways: Epidermal growth factor receptor (EGFR)